Lung involvement in monogenic interferonopathies
Lung involvement in monogenic interferonopathies. Salvatore Cazzato, et al. Eur Respir Rev. 2020 Dec 31;29(158):200001. PMC9489100, F2

Type I interferon (IFN) activity regulation and monogenic interferonopathies. Both inappropriate activation (e.g. triggered by self-nucleic acids) and impaired negative regulation of the type I IFN system can give rise to interferonopathies (red border boxes). Nucleic acid-driven inflammation may originate either from disruption in the sensing machinery or PPR downstream mediators, as well as impairment of their processing, metabolism (including autophagy) and repair. In turn, aberrant activity of deoxyribonuclease, ribonuclease, DNA polymerase, RNA helicase, RNA editing machinery, polynucleotide phosphorylase, N-deglycosylation, dsDNA break repairs and ER-localised UPR may account for overproduction of type I IFNs. Furthermore, aberrancies in the proteasome component have been proposed to induce type I IFN signalling through indirect effects upon nucleic acid species processing. Overall, aberrant type I IFN enhancement may be due to either: 1) abnormal stimulation (e.g. increased accumulation or change in composition of endogenous nucleic acids); 2) aberrant sensing (e.g. constitutive activation or enhanced sensitivity of PPRs, leading to a change in threshold at which endogenous nucleic acids are sensed); 3) perpetuated activation (e.g. increased sensitivity or constitutive activation of IFN-inducing mediators other than PPRs); or 4) impaired negative regulation (e.g. unrestrained signalling due to defective negative feedback). A key negative regulator of this loop is represented by the ISG15, which causes induction of USP18 that, in turn, inhibits IFNAR2 activity, thus providing negative feedback to restrain an appropriate type I IFN pathway activity. Genes causing monogenic interferonopathies are depicted by red border boxes. Red question marks indicate unknown mechanisms. Yellow border boxes indicate genes suggested to cause type I IFN signalling aberrancies, but putative mechanisms are provisional. Black arrows indicate activation; red lines address inhibitory activity. ACP5: acid phosphatase 5; ADA2: adenosine deaminase 2; ADAR1: adenosine deaminase, RNA-specific, 1; ATM: ataxia-telangiectasia mutated gene; C1q: complement component C1Q; cGAS: cyclic GMP-AMP synthase; COPA: coatomer protein complex, subunit-α; dsRNA: double-stranded RNA; ER: endothelial reticulum; IFNAR1: IFNα receptor-1; IFNAR2: IFNα receptor-2; ISG: IFN stimulated gene; IRF: IFN regulatory factor; JAK-1: Janus kinase-1; JAKs: Janus kinases; MAVS: mitochondrial antiviral signalling; MDA5: melanoma differentiation-associated protein 5; mtRNA: mitochondrial RNA; NGLY1: N-glycanase 1; PDGFRB: platelet-derived growth factor receptor β; PNTP1: polyribonucleotide nucleotidyltransferase 1; POLA: POLA DNA polymerase-α; POMP: proteasome maturation protein; PSMB: proteasome subunit β; RIG-I: retinoic acid-inducible gene I; SKIV2L: superkiller viralicidic activity 2-like alias SK12 like RNA helicase; STAT: signal trasducer activator of transcription; STING: stimulator of interferon genes; TBK1, TANK-binding kinase 1; TRNT1: tRNA nucleotidyl transferase 1; TYK2: tyrosine-protein kinase 2; UPR: unfolded protein response; USP18: ubiquitin-specific peptidase 18.

Automatic matches of the figure's words to Homo sapiens gene names (unchecked): PDGFRB, ADA2, NGLY1, ATM, CGAS, MAVS, TBK1, IRF3, DNASE2, SAMHD1, TREX1, IRF9, STAT1, STAT2, COPA, TYK2, IFNAR1, IFNAR2, USP18, ISG15, POMP, ACP5
Automatic matches of the figure's words to Mus musculus gene names (unchecked): T2, Pdgfrb, Ngly1, Atm, Cgas, Mavs, Ifna, Tbk1, Irf3, Samhd1, Trex1, Irf9, Stat1, Stat2, Copa, Tyk2, Ifnar1, Ifnar2, Usp18, Isg15, Psmb3, Psmb4, Psmb8, Psmb9, Pomp, Acp5
